Regulation of voltage-gated potassium channels in vascular smooth muscle during hypertension and metabolic disorders
Regulation of voltage-gated potassium channels in vascular smooth muscle during hypertension and metabolic disorders. Madeline Nieves-Cintrón, et al. Microcirculation. ;25(1):10.1111/micc.12423. PMC5760350, Figure 3

PKA-mediated phosphorylation of activation of serine 1928 induces potentiation of LTCCs in response to hyperglycemia and during diabetes (). This leads to increased global Ca2+ influx and contraction. The increase in Ca2+ influx promotes activation of the AKAP150-targeted calcineurin, which dephosphorylates NFATc3 and allows its nuclear translocation where the transcription factor can suppress the expression of KV2.1 (but not KV1.2 and KV1.5) subunits. This reduction in KV2.1 expression and function decreases voltage-gated K+ currents and the negative feedback membrane potential hyperpolarization, thus leading to membrane potential depolarization, further Ca2+ influx through LTCCs, vascular smooth muscle contraction and enhanced vascular tone. Whether changes in KV7.X subunits during diabetes proceed through the calcineurin/NFATc3 signaling pathway and similar changes occur in the human vasculature require further investigation. Illustration of the interaction between AKAP150 and LTCC does not necessarily reflect the native interaction between these proteins. The cartoon was drawn as such for simplicity.

Possible Homo sapiens genes, matched automatically to the figure's text: PRKACB, PRKACA, PRKACG, PRKAR1B, NFATC3, PRKAR1A, PRKAR2B, PRKAR2A
